Regulog: RhaR - Rhizobiales
Species: Rhizobiales
Database: RegPrecise 3
Biological process: Rhamnose utilization
Effector: Rhamnose
Regulator family: DeoR
Regulator type: Transcription factor
Regulation mode: repressor
Genomes: Mesorhizobium loti MAFF303099 (9 genes); Rhizobium sp. NGR234 (9 genes); Agrobacterium tumefaciens str. C58 (Cereon) (9 genes); Rhizobium leguminosarum bv. viciae 3841 (9 genes); Sinorhizobium meliloti 1021 (9 genes); Rhizobium etli CFN 42 (9 genes)
Most common sites: TCAATCA-(3)-ACGATCA, ATGAAAA-(3)-ATGATCG, ATGATCG-(3)-ATGATTG, ATGATCG-(3)-TTGATTG, TTGATCG-(3)-TTGATTG, ATAATCG-(3)-TTGATCG

Regulated gene orthologs, most conserved first:
- rhaR (Predicted transcriptional regulator for rhamnose utilization, DeoR family): 6 of 6 genomes (mll5707, NGR_c02440, Atu3486, pRL110414, SMc02323, RHE_PE00290)
- rhaF (L-rhamnose ABC transporter, periplasmic rhamnose-binding protein): 6 of 6 genomes (mll5706, NGR_c02450, Atu3487, pRL110413, SMc02324, RHE_PE00289)
- rhaG (L-rhamnose ABC transporter, duplicated ATP-binding component): 6 of 6 genomes (mll5705, NGR_c02460, Atu3488, pRL110412, SMc02325, RHE_PE00288)
- rhaH (L-rhamnose ABC transporter, permease component 1): 6 of 6 genomes (mll5704, NGR_c02470, Atu3489, pRL110411, SMc03000, RHE_PE00287)
- rhaJ (L-rhamnose ABC transporter, permease component 2): 6 of 6 genomes (mll5703, NGR_c02480, Atu3490, pRL110410, SMc03001, RHE_PE00286)
- rhaM (L-rhamnose mutarotase): 6 of 6 genomes (mll5702, NGR_c02490, Atu3491, pRL110409, SMc03002, RHE_PE00285)
- rhaK (putative rhamnulokinase): 6 of 6 genomes (mll5701, NGR_c02500, Atu3492, pRL110408, SMc03003, RHE_PE00284)
- rhaEW (Rhamnulose-1-phosphate aldolase (EC 4.1.2.19) / Lactaldehyde dehydrogenase (EC 1.2.1.22)): 6 of 6 genomes (mlr5708, NGR_c02430, Atu3485, pRL110415, SMc02322, RHE_PE00291)
- rhaI (L-rhamnose isomerase (EC 5.3.1.14)): 6 of 6 genomes (mlr5709, NGR_c02420, Atu3484, pRL110416, SMc02321, RHE_PE00292)
